Ozone (part 7 of 46)
Homo sapiens, Comparative Toxicogenomics Database, MeSH D010126

- [Acrolein co-treated with methacrylaldehyde co-treated with alpha-pinene co-treated with Ozone] results in increased oxidation of CCNYL1 mRNA (PMID 32699268)
- [Air Pollutants results in increased abundance of [Acrolein co-treated with methacrylaldehyde co-treated with alpha-pinene co-treated with Ozone]] which results in increased oxidation of CCNYL1 mRNA (PMID 32699268)
- [Volatile Organic Compounds co-treated with Ozone] results in increased oxidation of CCNYL1 mRNA (PMID 32699268)
- [Air Pollutants results in increased abundance of Ozone] which affects the expression of CCR3 mRNA (PMID 35430440)
- [Aripiprazole co-treated with Ozone] results in increased expression of CCR3 mRNA (PMID 31476115)
- [Air Pollutants results in increased abundance of Ozone] which affects the expression of CCRL2 mRNA (PMID 35430440)
- [Acrolein co-treated with methacrylaldehyde co-treated with Ozone] results in increased expression of CCS mRNA (PMID 32845096)
- [Acrolein co-treated with methacrylaldehyde co-treated with Ozone] results in decreased expression of CCT3 mRNA (PMID 32845096)
- [Air Pollutants results in increased abundance of Ozone] which affects the expression of CCT3 mRNA (PMID 35430440)
- [Acrolein co-treated with methacrylaldehyde co-treated with alpha-pinene co-treated with Ozone] results in increased oxidation of CCT6A mRNA (PMID 32699268)
- [Air Pollutants results in increased abundance of [Acrolein co-treated with methacrylaldehyde co-treated with alpha-pinene co-treated with Ozone]] which results in increased oxidation of CCT6A mRNA (PMID 32699268)
- [Volatile Organic Compounds co-treated with Ozone] results in increased oxidation of CCT6A mRNA (PMID 32699268)
- [Air Pollutants results in increased abundance of Ozone] which affects the expression of CCT8 mRNA (PMID 35430440)
- [Acrolein co-treated with methacrylaldehyde co-treated with alpha-pinene co-treated with Ozone] results in increased oxidation of CCZ1B mRNA (PMID 32699268)
- [Air Pollutants results in increased abundance of [Acrolein co-treated with methacrylaldehyde co-treated with alpha-pinene co-treated with Ozone]] which results in increased oxidation of CCZ1B mRNA (PMID 32699268)
- [Volatile Organic Compounds co-treated with Ozone] results in increased oxidation of CCZ1B mRNA (PMID 32699268)
- [Air Pollutants results in increased abundance of Ozone] which affects the expression of CD101 mRNA (PMID 35430440)
- [Acrolein co-treated with methacrylaldehyde co-treated with alpha-pinene co-treated with Ozone] results in decreased expression of CD164 mRNA (PMID 32699268)
- [Air Pollutants results in increased abundance of [Acrolein co-treated with methacrylaldehyde co-treated with alpha-pinene co-treated with Ozone]] which results in decreased expression of CD164 mRNA (PMID 32699268)
- [Volatile Organic Compounds co-treated with Ozone] results in decreased expression of CD164 mRNA (PMID 32699268)
- [Air Pollutants results in increased abundance of Ozone] which results in increased expression of CD1C mRNA (PMID 26035830)
- [Air Pollutants results in increased abundance of Ozone] which results in increased expression of CD1E mRNA (PMID 26035830)
- [Air Pollutants results in increased abundance of Ozone] which affects the expression of CD244 mRNA (PMID 35430440)
- [Aripiprazole co-treated with Ozone] results in increased expression of CD274 mRNA (PMID 31476115)
- [Acrolein co-treated with methacrylaldehyde co-treated with Ozone] results in increased expression of CD276 mRNA (PMID 32845096)
- [Air Pollutants results in increased abundance of Ozone] which affects the expression of CD2BP2 mRNA (PMID 35430440)
- [Air Pollutants results in increased abundance of Ozone] which affects the expression of CD302 mRNA (PMID 35430440)
- [Aripiprazole co-treated with Ozone] results in increased expression of CD33 mRNA (PMID 31476115)
- [Aripiprazole co-treated with Ozone] results in increased expression of CD44 mRNA (PMID 31476115)
- [Acrolein co-treated with methacrylaldehyde co-treated with alpha-pinene co-treated with Ozone] results in increased expression of CD47 mRNA (PMID 32699268)
- [Air Pollutants results in increased abundance of [Acrolein co-treated with methacrylaldehyde co-treated with alpha-pinene co-treated with Ozone]] which results in increased expression of CD47 mRNA (PMID 32699268)
- [Air Pollutants results in increased abundance of Ozone] which affects the expression of CD47 mRNA (PMID 35430440)
- [Volatile Organic Compounds co-treated with Ozone] results in increased expression of CD47 mRNA (PMID 32699268)
- [Air Pollutants results in increased abundance of Ozone] which affects the expression of CD52 mRNA (PMID 35430440)
- [Air Pollutants results in increased abundance of Ozone] which affects the expression of CD59 mRNA (PMID 35430440)
- [Acrolein co-treated with methacrylaldehyde co-treated with Ozone] results in increased oxidation of CD63 mRNA (PMID 32845096)
- [Air Pollutants results in increased abundance of Ozone] which affects the expression of CD68 mRNA (PMID 35430440)
- [Aripiprazole co-treated with Ozone] results in increased expression of CD70 mRNA (PMID 31476115)
- [Acrolein co-treated with methacrylaldehyde co-treated with alpha-pinene co-treated with Ozone] results in increased expression of CD81 mRNA (PMID 32699268)
- [Air Pollutants results in increased abundance of [Acrolein co-treated with methacrylaldehyde co-treated with alpha-pinene co-treated with Ozone]] which results in increased expression of CD81 mRNA (PMID 32699268)
- [Volatile Organic Compounds co-treated with Ozone] results in increased expression of CD81 mRNA (PMID 32699268)
- [Acrolein co-treated with methacrylaldehyde co-treated with alpha-pinene co-treated with Ozone] results in increased oxidation of CD83 mRNA (PMID 32699268)
- [Air Pollutants results in increased abundance of [Acrolein co-treated with methacrylaldehyde co-treated with alpha-pinene co-treated with Ozone]] which results in increased oxidation of CD83 mRNA (PMID 32699268)
- [Aripiprazole co-treated with Ozone] results in increased expression of CD83 mRNA (PMID 31476115)
- [Volatile Organic Compounds co-treated with Ozone] results in increased oxidation of CD83 mRNA (PMID 32699268)
- [Air Pollutants results in increased abundance of Ozone] which affects the expression of CD84 mRNA (PMID 35430440)
- [Acrolein co-treated with methacrylaldehyde co-treated with alpha-pinene co-treated with Ozone] results in increased expression of and results in increased oxidation of CD9 mRNA (PMID 32699268)
- [Air Pollutants results in increased abundance of [Acrolein co-treated with methacrylaldehyde co-treated with alpha-pinene co-treated with Ozone]] which results in increased expression of and results in increased oxidation of CD9 mRNA (PMID 32699268)
- [Volatile Organic Compounds co-treated with Ozone] results in increased expression of and results in increased oxidation of CD9 mRNA (PMID 32699268)
- [Acrolein co-treated with methacrylaldehyde co-treated with alpha-pinene co-treated with Ozone] results in decreased expression of CDC123 mRNA (PMID 32699268)
- [Air Pollutants results in increased abundance of [Acrolein co-treated with methacrylaldehyde co-treated with alpha-pinene co-treated with Ozone]] which results in decreased expression of CDC123 mRNA (PMID 32699268)
- [Volatile Organic Compounds co-treated with Ozone] results in decreased expression of CDC123 mRNA (PMID 32699268)
- [Air Pollutants results in increased abundance of Ozone] which affects the expression of CDC14A mRNA (PMID 35430440)
- [Acrolein co-treated with methacrylaldehyde co-treated with alpha-pinene co-treated with Ozone] results in increased oxidation of CDC34 mRNA (PMID 32699268)
- [Air Pollutants results in increased abundance of [Acrolein co-treated with methacrylaldehyde co-treated with alpha-pinene co-treated with Ozone]] which results in increased oxidation of CDC34 mRNA (PMID 32699268)
- [Air Pollutants results in increased abundance of Ozone] which affects the expression of CDC34 mRNA (PMID 35430440)
- [Volatile Organic Compounds co-treated with Ozone] results in increased oxidation of CDC34 mRNA (PMID 32699268)
- [Air Pollutants results in increased abundance of Ozone] which affects the expression of CDC42EP2 mRNA (PMID 35430440)
- [Acrolein co-treated with methacrylaldehyde co-treated with alpha-pinene co-treated with Ozone] results in increased oxidation of CDC42EP4 mRNA (PMID 32699268)
- [Air Pollutants results in increased abundance of [Acrolein co-treated with methacrylaldehyde co-treated with alpha-pinene co-treated with Ozone]] which results in increased oxidation of CDC42EP4 mRNA (PMID 32699268)
- [Volatile Organic Compounds co-treated with Ozone] results in increased oxidation of CDC42EP4 mRNA (PMID 32699268)
- [Acrolein co-treated with methacrylaldehyde co-treated with alpha-pinene co-treated with Ozone] results in increased oxidation of CDC45 mRNA (PMID 32699268)
- [Air Pollutants results in increased abundance of [Acrolein co-treated with methacrylaldehyde co-treated with alpha-pinene co-treated with Ozone]] which results in increased oxidation of CDC45 mRNA (PMID 32699268)
- [Volatile Organic Compounds co-treated with Ozone] results in increased oxidation of CDC45 mRNA (PMID 32699268)
- [Acrolein co-treated with methacrylaldehyde co-treated with alpha-pinene co-treated with Ozone] results in increased oxidation of CDCA7 mRNA (PMID 32699268)
- [Air Pollutants results in increased abundance of [Acrolein co-treated with methacrylaldehyde co-treated with alpha-pinene co-treated with Ozone]] which results in increased oxidation of CDCA7 mRNA (PMID 32699268)
- [Volatile Organic Compounds co-treated with Ozone] results in increased oxidation of CDCA7 mRNA (PMID 32699268)
- [Acrolein co-treated with methacrylaldehyde co-treated with alpha-pinene co-treated with Ozone] results in increased oxidation of CDCA7L mRNA (PMID 32699268)
- [Air Pollutants results in increased abundance of [Acrolein co-treated with methacrylaldehyde co-treated with alpha-pinene co-treated with Ozone]] which results in increased oxidation of CDCA7L mRNA (PMID 32699268)
- [Volatile Organic Compounds co-treated with Ozone] results in increased oxidation of CDCA7L mRNA (PMID 32699268)
- [Acrolein co-treated with methacrylaldehyde co-treated with alpha-pinene co-treated with Ozone] results in increased expression of and results in increased oxidation of CDH1 mRNA (PMID 32699268)
- [Air Pollutants results in increased abundance of [Acrolein co-treated with methacrylaldehyde co-treated with alpha-pinene co-treated with Ozone]] which results in increased expression of and results in increased oxidation of CDH1 mRNA (PMID 32699268)
- [Air Pollutants results in increased abundance of Ozone] which results in decreased expression of CDH1 mRNA (PMID 29791759)
- [Air Pollutants results in increased abundance of Ozone] which results in decreased expression of CDH1 protein (PMID 29791759)
- [Volatile Organic Compounds co-treated with Ozone] results in increased expression of and results in increased oxidation of CDH1 mRNA (PMID 32699268)
- [Acrolein co-treated with methacrylaldehyde co-treated with alpha-pinene co-treated with Ozone] results in increased oxidation of CDH24 mRNA (PMID 32699268)
- [Air Pollutants results in increased abundance of [Acrolein co-treated with methacrylaldehyde co-treated with alpha-pinene co-treated with Ozone]] which results in increased oxidation of CDH24 mRNA (PMID 32699268)
- [Volatile Organic Compounds co-treated with Ozone] results in increased oxidation of CDH24 mRNA (PMID 32699268)
- [Air Pollutants results in increased abundance of Ozone] which affects the expression of CDH26 mRNA (PMID 35430440)
- Aripiprazole inhibits the reaction [Ozone results in increased expression of CDH5 mRNA] (PMID 31476115)
- [Acrolein co-treated with methacrylaldehyde co-treated with alpha-pinene co-treated with Ozone] results in increased expression of CDIN1 mRNA (PMID 32699268)
- [Air Pollutants results in increased abundance of [Acrolein co-treated with methacrylaldehyde co-treated with alpha-pinene co-treated with Ozone]] which results in increased expression of CDIN1 mRNA (PMID 32699268)
- [Volatile Organic Compounds co-treated with Ozone] results in increased expression of CDIN1 mRNA (PMID 32699268)
- [Air Pollutants results in increased abundance of Ozone] which affects the expression of CDIPT mRNA (PMID 35430440)
- [Air Pollutants results in increased abundance of Ozone] which affects the expression of CDK13 mRNA (PMID 35430440)
- [Air Pollutants results in increased abundance of Ozone] which affects the expression of CDK14 mRNA (PMID 35430440)
- [Air Pollutants results in increased abundance of Ozone] which affects the expression of CDK16 mRNA (PMID 35430440)
- [Oxygen co-treated with Ozone co-treated with Cannabidiol] results in decreased expression of CDK2 mRNA (PMID 32992648)
- [Oxygen co-treated with Ozone] results in decreased expression of CDK2 mRNA (PMID 32992648)
- [Oxygen co-treated with Ozone co-treated with Cannabidiol] results in decreased expression of CDK4 mRNA (PMID 32992648)
- [Oxygen co-treated with Ozone] results in decreased expression of CDK4 mRNA (PMID 32992648)
- [Acrolein co-treated with methacrylaldehyde co-treated with alpha-pinene co-treated with Ozone] results in increased oxidation of CDK5RAP1 mRNA (PMID 32699268)
- [Air Pollutants results in increased abundance of [Acrolein co-treated with methacrylaldehyde co-treated with alpha-pinene co-treated with Ozone]] which results in increased oxidation of CDK5RAP1 mRNA (PMID 32699268)
- [Air Pollutants results in increased abundance of Ozone] which affects the expression of CDK5RAP1 mRNA (PMID 35430440)
- [Volatile Organic Compounds co-treated with Ozone] results in increased oxidation of CDK5RAP1 mRNA (PMID 32699268)
- [Acrolein co-treated with methacrylaldehyde co-treated with alpha-pinene co-treated with Ozone] results in increased oxidation of CDK5RAP2 mRNA (PMID 32699268)
- [Air Pollutants results in increased abundance of [Acrolein co-treated with methacrylaldehyde co-treated with alpha-pinene co-treated with Ozone]] which results in increased oxidation of CDK5RAP2 mRNA (PMID 32699268)
- [Volatile Organic Compounds co-treated with Ozone] results in increased oxidation of CDK5RAP2 mRNA (PMID 32699268)
- [Acrolein co-treated with methacrylaldehyde co-treated with alpha-pinene co-treated with Ozone] affects the expression of and affects the oxidation of CDK5RAP3 mRNA (PMID 32699268)
- [Air Pollutants results in increased abundance of [Acrolein co-treated with methacrylaldehyde co-treated with alpha-pinene co-treated with Ozone]] which affects the expression of and affects the oxidation of CDK5RAP3 mRNA (PMID 32699268)
- [Air Pollutants results in increased abundance of Ozone] which affects the expression of CDK5RAP3 mRNA (PMID 35430440)
- [Volatile Organic Compounds co-treated with Ozone] affects the expression of and affects the oxidation of CDK5RAP3 mRNA (PMID 32699268)
- [Acrolein co-treated with methacrylaldehyde co-treated with alpha-pinene co-treated with Ozone] results in decreased expression of CDK6 mRNA (PMID 32699268)
- [Air Pollutants results in increased abundance of [Acrolein co-treated with methacrylaldehyde co-treated with alpha-pinene co-treated with Ozone]] which results in decreased expression of CDK6 mRNA (PMID 32699268)
- [Volatile Organic Compounds co-treated with Ozone] results in decreased expression of CDK6 mRNA (PMID 32699268)
- [Acrolein co-treated with methacrylaldehyde co-treated with alpha-pinene co-treated with Ozone] results in decreased expression of CDK8 mRNA (PMID 32699268)
- [Air Pollutants results in increased abundance of [Acrolein co-treated with methacrylaldehyde co-treated with alpha-pinene co-treated with Ozone]] which results in decreased expression of CDK8 mRNA (PMID 32699268)
- [Volatile Organic Compounds co-treated with Ozone] results in decreased expression of CDK8 mRNA (PMID 32699268)
- [Air Pollutants results in increased abundance of Ozone] which affects the expression of CDK9 mRNA (PMID 35430440)
- [Acrolein co-treated with methacrylaldehyde co-treated with alpha-pinene co-treated with Ozone] results in increased oxidation of CDKAL1 mRNA (PMID 32699268)
- [Air Pollutants results in increased abundance of [Acrolein co-treated with methacrylaldehyde co-treated with alpha-pinene co-treated with Ozone]] which results in increased oxidation of CDKAL1 mRNA (PMID 32699268)
- [Volatile Organic Compounds co-treated with Ozone] results in increased oxidation of CDKAL1 mRNA (PMID 32699268)
- [Air Pollutants results in increased abundance of Ozone] which affects the expression of CDKL3 mRNA (PMID 35430440)
- [Acrolein co-treated with methacrylaldehyde co-treated with alpha-pinene co-treated with Ozone] results in increased oxidation of CDKN1A mRNA (PMID 32699268)
- [Air Pollutants results in increased abundance of [Acrolein co-treated with methacrylaldehyde co-treated with alpha-pinene co-treated with Ozone]] which results in increased oxidation of CDKN1A mRNA (PMID 32699268)
- [Aripiprazole co-treated with Ozone] results in increased expression of CDKN1A mRNA (PMID 31476115)
- [Volatile Organic Compounds co-treated with Ozone] results in increased oxidation of CDKN1A mRNA (PMID 32699268)
- Cannabidiol promotes the reaction [[Oxygen co-treated with Ozone] results in increased expression of CDKN2A mRNA] (PMID 32992648)
- [Oxygen co-treated with Ozone] results in increased expression of CDKN2A mRNA (PMID 32992648)
- [Air Pollutants results in increased abundance of Ozone] which affects the expression of CDKN2AIP mRNA (PMID 35430440)
- [Air Pollutants results in increased abundance of Ozone] which affects the expression of CDKN2AIPNL mRNA (PMID 35430440)
- [Acrolein co-treated with methacrylaldehyde co-treated with alpha-pinene co-treated with Ozone] results in increased expression of CDS2 mRNA (PMID 32699268)
- [Air Pollutants results in increased abundance of [Acrolein co-treated with methacrylaldehyde co-treated with alpha-pinene co-treated with Ozone]] which results in increased expression of CDS2 mRNA (PMID 32699268)
- [Volatile Organic Compounds co-treated with Ozone] results in increased expression of CDS2 mRNA (PMID 32699268)
- [Air Pollutants results in increased abundance of Ozone] which affects the expression of CDV3 mRNA (PMID 35430440)
- [Air Pollutants results in increased abundance of Ozone] which affects the expression of CEBPB mRNA (PMID 35430440)
- [Aripiprazole co-treated with Ozone] results in increased expression of CEBPB mRNA (PMID 31476115)
- [Air Pollutants results in increased abundance of Ozone] which affects the expression of CEBPE mRNA (PMID 35430440)
- [Acrolein co-treated with methacrylaldehyde co-treated with alpha-pinene co-treated with Ozone] results in decreased expression of CELF1 mRNA (PMID 32699268)
- [Air Pollutants results in increased abundance of [Acrolein co-treated with methacrylaldehyde co-treated with alpha-pinene co-treated with Ozone]] which results in decreased expression of CELF1 mRNA (PMID 32699268)
- [Volatile Organic Compounds co-treated with Ozone] results in decreased expression of CELF1 mRNA (PMID 32699268)
- [Acrolein co-treated with methacrylaldehyde co-treated with alpha-pinene co-treated with Ozone] results in increased expression of CEMIP2 mRNA (PMID 32699268)
- [Air Pollutants results in increased abundance of [Acrolein co-treated with methacrylaldehyde co-treated with alpha-pinene co-treated with Ozone]] which results in increased expression of CEMIP2 mRNA (PMID 32699268)
- [Volatile Organic Compounds co-treated with Ozone] results in increased expression of CEMIP2 mRNA (PMID 32699268)
- [Acrolein co-treated with methacrylaldehyde co-treated with alpha-pinene co-treated with Ozone] results in increased expression of CEMP1 mRNA (PMID 32699268)
- [Air Pollutants results in increased abundance of [Acrolein co-treated with methacrylaldehyde co-treated with alpha-pinene co-treated with Ozone]] which results in increased expression of CEMP1 mRNA (PMID 32699268)
- [Volatile Organic Compounds co-treated with Ozone] results in increased expression of CEMP1 mRNA (PMID 32699268)
- [Acrolein co-treated with methacrylaldehyde co-treated with alpha-pinene co-treated with Ozone] results in increased oxidation of CENPF mRNA (PMID 32699268)
- [Air Pollutants results in increased abundance of [Acrolein co-treated with methacrylaldehyde co-treated with alpha-pinene co-treated with Ozone]] which results in increased oxidation of CENPF mRNA (PMID 32699268)
- [Volatile Organic Compounds co-treated with Ozone] results in increased oxidation of CENPF mRNA (PMID 32699268)
- [Air Pollutants results in increased abundance of Ozone] which affects the expression of CENPH mRNA (PMID 35430440)
- [Air Pollutants results in increased abundance of Ozone] which affects the expression of CENPL mRNA (PMID 35430440)
- [Acrolein co-treated with methacrylaldehyde co-treated with alpha-pinene co-treated with Ozone] results in increased oxidation of CENPT mRNA (PMID 32699268)
- [Air Pollutants results in increased abundance of [Acrolein co-treated with methacrylaldehyde co-treated with alpha-pinene co-treated with Ozone]] which results in increased oxidation of CENPT mRNA (PMID 32699268)
- [Volatile Organic Compounds co-treated with Ozone] results in increased oxidation of CENPT mRNA (PMID 32699268)
- [Acrolein co-treated with methacrylaldehyde co-treated with alpha-pinene co-treated with Ozone] results in increased oxidation of CENPV mRNA (PMID 32699268)
- [Air Pollutants results in increased abundance of [Acrolein co-treated with methacrylaldehyde co-treated with alpha-pinene co-treated with Ozone]] which results in increased oxidation of CENPV mRNA (PMID 32699268)
- [Volatile Organic Compounds co-treated with Ozone] results in increased oxidation of CENPV mRNA (PMID 32699268)
- [Acrolein co-treated with methacrylaldehyde co-treated with alpha-pinene co-treated with Ozone] results in increased expression of CEP120 mRNA (PMID 32699268)
- [Air Pollutants results in increased abundance of [Acrolein co-treated with methacrylaldehyde co-treated with alpha-pinene co-treated with Ozone]] which results in increased expression of CEP120 mRNA (PMID 32699268)
- [Volatile Organic Compounds co-treated with Ozone] results in increased expression of CEP120 mRNA (PMID 32699268)
- [Acrolein co-treated with methacrylaldehyde co-treated with alpha-pinene co-treated with Ozone] results in increased oxidation of CEP128 mRNA (PMID 32699268)
- [Air Pollutants results in increased abundance of [Acrolein co-treated with methacrylaldehyde co-treated with alpha-pinene co-treated with Ozone]] which results in increased oxidation of CEP128 mRNA (PMID 32699268)
- [Volatile Organic Compounds co-treated with Ozone] results in increased oxidation of CEP128 mRNA (PMID 32699268)
- [Acrolein co-treated with methacrylaldehyde co-treated with alpha-pinene co-treated with Ozone] results in increased oxidation of CEP152 mRNA (PMID 32699268)
- [Air Pollutants results in increased abundance of [Acrolein co-treated with methacrylaldehyde co-treated with alpha-pinene co-treated with Ozone]] which results in increased oxidation of CEP152 mRNA (PMID 32699268)
- [Volatile Organic Compounds co-treated with Ozone] results in increased oxidation of CEP152 mRNA (PMID 32699268)
- [Air Pollutants results in increased abundance of Ozone] which affects the expression of CEP295NL mRNA (PMID 35430440)
- [Acrolein co-treated with methacrylaldehyde co-treated with alpha-pinene co-treated with Ozone] results in increased oxidation of CEP350 mRNA (PMID 32699268)
- [Acrolein co-treated with methacrylaldehyde co-treated with Ozone] results in increased oxidation of CEP350 mRNA (PMID 32845096)
- [Air Pollutants results in increased abundance of [Acrolein co-treated with methacrylaldehyde co-treated with alpha-pinene co-treated with Ozone]] which results in increased oxidation of CEP350 mRNA (PMID 32699268)
- [Volatile Organic Compounds co-treated with Ozone] results in increased oxidation of CEP350 mRNA (PMID 32699268)
- [Acrolein co-treated with methacrylaldehyde co-treated with alpha-pinene co-treated with Ozone] results in increased expression of CEP57 mRNA (PMID 32699268)
- [Air Pollutants results in increased abundance of [Acrolein co-treated with methacrylaldehyde co-treated with alpha-pinene co-treated with Ozone]] which results in increased expression of CEP57 mRNA (PMID 32699268)
- [Volatile Organic Compounds co-treated with Ozone] results in increased expression of CEP57 mRNA (PMID 32699268)
- [Air Pollutants results in increased abundance of Ozone] which affects the expression of CEP76 mRNA (PMID 35430440)
- [Acrolein co-treated with methacrylaldehyde co-treated with alpha-pinene co-treated with Ozone] results in decreased expression of and results in increased oxidation of CEP78 mRNA (PMID 32699268)
- [Air Pollutants results in increased abundance of [Acrolein co-treated with methacrylaldehyde co-treated with alpha-pinene co-treated with Ozone]] which results in decreased expression of and results in increased oxidation of CEP78 mRNA (PMID 32699268)
- [Volatile Organic Compounds co-treated with Ozone] results in decreased expression of and results in increased oxidation of CEP78 mRNA (PMID 32699268)
- [Acrolein co-treated with methacrylaldehyde co-treated with alpha-pinene co-treated with Ozone] results in increased oxidation of CEP85 mRNA (PMID 32699268)
- [Acrolein co-treated with methacrylaldehyde co-treated with Ozone] results in increased oxidation of CEP85 mRNA (PMID 32845096)
- [Air Pollutants results in increased abundance of [Acrolein co-treated with methacrylaldehyde co-treated with alpha-pinene co-treated with Ozone]] which results in increased oxidation of CEP85 mRNA (PMID 32699268)
- [Volatile Organic Compounds co-treated with Ozone] results in increased oxidation of CEP85 mRNA (PMID 32699268)
- [Acrolein co-treated with methacrylaldehyde co-treated with alpha-pinene co-treated with Ozone] affects the expression of CEPT1 mRNA (PMID 32699268)
- [Acrolein co-treated with methacrylaldehyde co-treated with Ozone] results in decreased expression of CEPT1 mRNA (PMID 32845096)
- [Air Pollutants results in increased abundance of [Acrolein co-treated with methacrylaldehyde co-treated with alpha-pinene co-treated with Ozone]] which affects the expression of CEPT1 mRNA (PMID 32699268)
- [Volatile Organic Compounds co-treated with Ozone] affects the expression of CEPT1 mRNA (PMID 32699268)
- [Air Pollutants results in increased abundance of Ozone] which affects the expression of CERS5 mRNA (PMID 35430440)
- [Acrolein co-treated with methacrylaldehyde co-treated with alpha-pinene co-treated with Ozone] results in increased oxidation of CES2 mRNA (PMID 32699268)
- [Air Pollutants results in increased abundance of [Acrolein co-treated with methacrylaldehyde co-treated with alpha-pinene co-treated with Ozone]] which results in increased oxidation of CES2 mRNA (PMID 32699268)
- [Volatile Organic Compounds co-treated with Ozone] results in increased oxidation of CES2 mRNA (PMID 32699268)
- [Acrolein co-treated with methacrylaldehyde co-treated with alpha-pinene co-treated with Ozone] results in increased expression of CETN3 mRNA (PMID 32699268)
- [Air Pollutants results in increased abundance of [Acrolein co-treated with methacrylaldehyde co-treated with alpha-pinene co-treated with Ozone]] which results in increased expression of CETN3 mRNA (PMID 32699268)
- [Volatile Organic Compounds co-treated with Ozone] results in increased expression of CETN3 mRNA (PMID 32699268)
- [Air Pollutants results in increased abundance of Ozone] which affects the expression of CFAP184 mRNA (PMID 35430440)
- [Aripiprazole co-treated with Ozone] results in increased expression of CFB mRNA (PMID 31476115)
- [Acrolein co-treated with methacrylaldehyde co-treated with Ozone] results in increased oxidation of CFL1 mRNA (PMID 32845096)
- [Air Pollutants results in increased abundance of Ozone] which affects the expression of CFL2 mRNA (PMID 35430440)
- [Acrolein co-treated with methacrylaldehyde co-treated with Ozone] results in increased expression of CFLAR mRNA (PMID 32845096)
- [Air Pollutants results in increased abundance of Ozone] which affects the expression of CFLAR mRNA (PMID 35430440)
- Acetylcysteine inhibits the reaction [Ozone results in decreased expression of CFTR mRNA] (PMID 19061877)
- Acetylcysteine inhibits the reaction [Ozone results in decreased expression of CFTR protein] (PMID 19061877)
- alpha-cyano-(3,4-dihydroxy)-N-benzylcinnamide inhibits the reaction [Ozone results in decreased expression of CFTR mRNA] (PMID 19061877)
- Ozone inhibits the reaction [Colforsin results in increased activity of CFTR protein] (PMID 19061877)
- pimagedine inhibits the reaction [Ozone results in decreased expression of CFTR mRNA] (PMID 19061877)
- pimagedine inhibits the reaction [Ozone results in decreased expression of CFTR protein] (PMID 19061877)
- [Air Pollutants results in increased abundance of Ozone] which affects the expression of CHAMP1 mRNA (PMID 35430440)
- [Acrolein co-treated with methacrylaldehyde co-treated with alpha-pinene co-treated with Ozone] results in increased oxidation of CHCHD3 mRNA (PMID 32699268)
- [Air Pollutants results in increased abundance of [Acrolein co-treated with methacrylaldehyde co-treated with alpha-pinene co-treated with Ozone]] which results in increased oxidation of CHCHD3 mRNA (PMID 32699268)
- [Volatile Organic Compounds co-treated with Ozone] results in increased oxidation of CHCHD3 mRNA (PMID 32699268)
- [Air Pollutants results in increased abundance of Ozone] which affects the expression of CHCHD5 mRNA (PMID 35430440)
